Curated chemical-gene interactions, Comparative Toxicogenomics Database
Organism: Carassius gibelio

The compound results in decreased activity of protein:
- CAT, PXD, SOD1 (PMID 17194924)

Interactions in context:
- Cesium inhibits the reaction [the compound results in decreased activity of CAT protein] (PMID 17194924)
- Cesium inhibits the reaction [the compound results in decreased activity of PXD protein] (PMID 17194924)
- Cesium inhibits the reaction [the compound results in decreased activity of SOD1 protein] (PMID 17194924)

Compound: Cadmium (MeSH D002104)
